MNXR159446: Lipase, Extracellular, Formation of 1-Palmitoylglycerol

Reaction: 1-hexadecanoylglycerol (MNXM1107664) + Rtotal c (MNXM739608) = Diacylglycerol (homo sapiens) (MNXM738565) + H2O (WATER)
Not balanced or not checked.

The same reaction in each source database:
- BiGG LPS5e (Lipase, Extracellular, Formation of 1-Palmitoylglycerol): H+ + Rtotal c + 1-Palmitoylglycerol = H2O H2O + Diacylglycerol (homo sapiens)
